MNXR193218: malate dehydrogenase (quinone)

Reaction: (S)-malate (MNXM1107192) + menaquinone-9 (MNXM1368730) = menaquinol-9 (MNXM12234) + oxaloacetate (MNXM46)
Mass and charge balanced.
Compounds:
- (S)-malate (MNXM1107192; chebi:15589), C4H4O5, charge -2, SMILES O=C([O-])C[C@H](O)C(=O)[O-]
- menaquinone-9 (MNXM1368730; chebi:44147), C56H80O2, charge 0, SMILES CC(C)=CCC/C(C)=C/CC/C(C)=C/CC/C(C)=C/CC/C(C)=C/CC/C(C)=C/CC/C(C)=C/CC/C(C)=C/CC/C(C)=C/CC1=C(C)C(=O)C2=C(C=CC=C2)C1=O
- menaquinol-9 (MNXM12234; chebi:84541), C56H82O2, charge 0, SMILES CC(C)=CCC/C(C)=C/CC/C(C)=C/CC/C(C)=C/CC/C(C)=C/CC/C(C)=C/CC/C(C)=C/CC/C(C)=C/CC/C(C)=C/CC1=C(C)C(O)=C2C=CC=CC2=C1O
- oxaloacetate (MNXM46; chebi:16452), C4H2O5, charge -2, SMILES O=C([O-])CC(=O)C(=O)[O-]
EC numbers: 1.1.5.4 (malate dehydrogenase (quinone))

The same reaction in each source database:
- MetaCyc RXN-21557: menaquinone-9 + (S)-malate => menaquinol-9 + oxaloacetate
